RHEA:43320: 1-(9Z-octadecenoyl)-2-acyl-sn-3-glycerol + a sphingomyelin = a 1-(9Z-octadecenoyl)-2-acyl-sn-glycero-3-phosphocholine + an N-acylsphing-4-enine

Left side:
- 1-(9Z-octadecenoyl)-2-acyl-sn-3-glycerol [1-oleoyl-2-acyl-sn-3-glycerol]: CHEBI:82983; formula C22H39O5R, charge 0; SMILES *C(=O)O[C@@H](CO)COC(=O)CCCCCCC/C=C\CCCCCCCC
- a sphingomyelin [sphingomyelin d18:1]: CHEBI:17636; formula C24H48N2O6PR, charge 0; SMILES *C(=O)N[C@@H](COP(=O)([O-])OCC[N+](C)(C)C)[C@H](O)/C=C/CCCCCCCCCCCCC
Right side:
- a 1-(9Z-octadecenoyl)-2-acyl-sn-glycero-3-phosphocholine [1-oleoyl-2-acyl-sn-glycero-3-phosphocholine]: CHEBI:78421; formula C27H51NO8PR, charge 0; SMILES *C(=O)O[C@H](COC(=O)CCCCCCC/C=C\CCCCCCCC)COP(=O)([O-])OCC[N+](C)(C)C
- an N-acylsphing-4-enine [N-acylsphingosine]: CHEBI:52639; formula C19H36NO3R, charge 0; SMILES [1*]C(=O)N[C@@H](CO)[C@H](O)/C=C/CCCCCCCCCCCCC
Reaction SMILES (left to right): *C(=O)O[C@@H](CO)COC(=O)CCCCCCC/C=C\CCCCCCCC.*C(=O)N[C@@H](COP(=O)([O-])OCC[N+](C)(C)C)[C@H](O)/C=C/CCCCCCCCCCCCC>>*C(=O)O[C@H](COC(=O)CCCCCCC/C=C\CCCCCCCC)COP(=O)([O-])OCC[N+](C)(C)C.[1*]C(=O)N[C@@H](CO)[C@H](O)/C=C/CCCCCCCCCCCCC
Status: approved, chemically balanced.
Gene Ontology function: GO:0033188 sphingomyelin synthase activity
Specific form of: an N-acylsphing-4-enine + a 1,2-diacyl-sn-glycero-3-phosphocholine = a sphingomyelin + a 1,2-diacyl-sn-glycerol (RHEA:18765)

Enzymes curated in Swiss-Prot (9 proteins, 6 organisms):
- Homo sapiens (Human): SGMS1, Phosphatidylcholine:ceramide cholinephosphotransferase 1 (Q86VZ5; physiological direction left-to-right and right-to-left; experimental; PMID:14685263); SGMS2, Phosphatidylcholine:ceramide cholinephosphotransferase 2 (Q8NHU3; physiological direction left-to-right and right-to-left; experimental; PMID:14685263)
- Gallus gallus (Chicken): SGMS1, Phosphatidylcholine:ceramide cholinephosphotransferase 1 (Q7T3T4; physiological direction left-to-right and right-to-left; by similarity)
- Macaca fascicularis (Crab-eating macaque) (Cynomolgus monkey): SGMS2, Phosphatidylcholine:ceramide cholinephosphotransferase 2 (Q4R763; physiological direction left-to-right and right-to-left; by similarity)
- Mus musculus (Mouse): Sgms1, Phosphatidylcholine:ceramide cholinephosphotransferase 1 (Q8VCQ6; physiological direction left-to-right and right-to-left; by similarity); Sgms2, Phosphatidylcholine:ceramide cholinephosphotransferase 2 (Q9D4B1; physiological direction left-to-right and right-to-left; by similarity)
- Rattus norvegicus (Rat): Sgms2, Phosphatidylcholine:ceramide cholinephosphotransferase 2 (Q4JM44; physiological direction left-to-right and right-to-left; by similarity); Sgms1, Phosphatidylcholine:ceramide cholinephosphotransferase 1 (Q7TSX5; physiological direction left-to-right and right-to-left; by similarity)
- Sus scrofa (Pig): SGMS1, Phosphatidylcholine:ceramide cholinephosphotransferase 1 (A0AAS4; physiological direction left-to-right and right-to-left; by similarity)

Literature: PMID:14685263
